Pyruvate metabolism in Xanthomonas oryzae
Subsystem of Konduru2020 - Genome-scale metabolic reconstruction and in silico analysis of rice leaf blight pathogen, Xanthomonas oryzae (BioModels MODEL1912100001), a genome-scale metabolic model of Xanthomonas oryzae. It holds 18 reactions and 18 genes.

- 2 Ferricytochrome c + L-Lactate → 2 Ferrocytochrome c + 2 H+ + Pyruvate in the cytosol or cell or cytosol. L-LACD (EC 1.1.2.3), encoded by XOO0022.
- H+ + Pyruvate + Thiamine diphosphate → 2-(alpha-Hydroxyethyl)thiamine diphosphate + CO2 in the cytosol or cell or cytosol. PDHAT (EC 1.2.4.1), encoded by XOO4077.
- 2-(alpha-Hydroxyethyl)thiamine diphosphate + Lipoamide → S-Acetyldihydrolipoamide + Thiamine diphosphate in the cytosol or cell or cytosol. PDHLC (EC 1.2.4.1), encoded by XOO4200.
- S-Acetyldihydrolipoamide + CoA ⇌ Acetyl-CoA + Dihydrolipoamide in the cytosol or cell or cytosol. Pyruvate dehydrogenase (dihydrolipoamide) reversible (EC 2.3.1.12), encoded by XOO0135 or XOO0720.
- Acetaldehyde + CoA + NAD+ ⇌ Acetyl-CoA + H+ + NADH in the cytosol or cell or cytosol. Acetaldehyde dehydrogenase (acetylating) (EC 1.2.1.10), encoded by XOO3729 or XOO2240.
- Dihydrolipoamide + NAD+ → H+ + Lipoamide + NADH in the cytosol or cell or cytosol. Pyruvate dehydrogenase (dihydrolipoamide dehydrogenase) reversible (EC 1.8.1.4), encoded by XOO0722 or XOO2042.
- ATP + H2O + Pyruvate → AMP + 2 H+ + Phosphoenolpyruvate + Phosphate in the cytosol or cell or cytosol. Phosphoenolpyruvate synthase (EC 2.7.9.2), encoded by XOO2211.
- Bicarbonate + Phosphoenolpyruvate ⇌ Oxaloacetate + Phosphate in the cytosol or cell or cytosol. Phosphoenolpyruvate carboxylase (EC 4.1.1.31), encoded by XOO3796.
- H+ + Oxaloacetate → CO2 + Pyruvate in the cytosol or cell or cytosol. Oxaloacetate decarboxylase (EC 4.1.1.3), encoded by XOO4565.
- D-Lactate + NAD+ ⇌ H+ + NADH + Pyruvate in the cytosol or cell or cytosol. D-lactate dehydrogenase (EC 1.1.1.28), encoded by XOO3841.
- H2O + Pyruvate + Ubiquinone-8 → Acetate + CO2 + Ubiquinol-8 in the cytosol or cell or cytosol. PYRQ10OR (EC 1.2.5.1), encoded by XOO4200.
- Acetate + ATP + CoA → Acetyl-CoA + AMP + Diphosphate in the cytosol or cell or cytosol. ACL (EC 6.2.1.1), encoded by XOO4544.
- L-Malate + NAD+ → CO2 + NADH + Pyruvate in the cytosol or cell or cytosol. Malic enzyme (NAD) (EC 1.1.1.38), encoded by XOO1118.
- L-Malate + NADP+ → CO2 + NADPH + Pyruvate in the cytosol or cell or cytosol. Malic enzyme (NADP) (EC 1.1.1.40), encoded by XOO1118.
- Acetyl phosphate + H2O → Acetate + H+ + Phosphate in the cytosol or cell or cytosol. ACYP2 (EC 3.6.1.7), encoded by XOO3613.
- Dihydrolipolprotein + NAD+ ⇌ H+ + Lipoylprotein + NADH in the cytosol or cell or cytosol. DHLPDH (EC 1.8.1.4), encoded by XOO0722 or XOO2042.
- H2O + (R)-S-Lactoylglutathione ⇌ Reduced glutathione + H+ + D-Lactate in the cytosol or cell or cytosol. Hydroxyacylglutathione hydrolase (EC 3.1.2.6), encoded by XOO1039.
- Reduced glutathione + Methylglyoxal → (R)-S-Lactoylglutathione in the cytosol or cell or cytosol. Lactoylglutathione lyase (EC 4.4.1.5), encoded by XOO0754.